fucoidan
Rattus norvegicus, Comparative Toxicogenomics Database, MeSH C007789

Interactions in context:
- fucoidan analog inhibits the reaction [Cisplatin results in decreased expression of GAST protein] (PMID 23022014)
- fucoidan inhibits the reaction [Aspirin results in increased expression of GPT protein] (PMID 19788892)
- fucoidan promotes the reaction [Aspirin results in increased expression of IFNG protein] (PMID 19788892)
- fucoidan promotes the reaction [Aspirin results in increased expression of IL10 protein] (PMID 19788892)
- fucoidan inhibits the reaction [Aspirin results in increased expression of IL6 protein] (PMID 19788892)
- fucoidan inhibits the reaction [Indomethacin results in increased activity of MPO protein] (PMID 18209962)
